Text mining of the figure suggests these Homo sapiens genes: REC8, MEI4, FBP1, TRO

Caption: Model for a meiotic gene regulatory cascade initiated by inactivation of a pathway that promotes turnover of meiotic transcripts produced in vegetatively growing cells. During proliferation (top), Mei2p is maintained in the inactive phosphorylated state by the Pat1p kinase (Iino and Yamamoto, ), and Mmi1p is available to target certain transcripts for destruction by the nuclear exosome, which contains Rrp6p. Upon entry into meiosis (below dotted line), Mmi1p is sequestered in a nuclear dot via association with Mei2p and the noncoding meiRNA (Harigaya et al., ), thereby allowing its substrate RNAs to accumulate. The only middle meiotic transcript known to be a direct target of the mmi1 pathway is mei4, which encodes a transcription factor that in turn regulates a large number of target genes (bottom). Some of these transcripts, highlighted in bold in both halves of the figure, also display enhanced accumulation in one or more surveillance mutants (B). For most of the mei4 target genes, there is no discernible peak in transcription (A; middle right); these genes include mei4 itself, which is subject to autoregulation (Abe and Shimoda, ). Two genes containing the Mei4p recognition element (see text under “Not all targets of the Mei4p transcription factor…“) show a spike in transcription at 3 h, whereas seven show a peak at 5 h (bottom left). Only two genes fit none of the regulatory paradigms defined to date (bottom middle).
Paper: A meiotic gene regulatory cascade driven by alternative fates for newly synthesized transcripts. Nicole Cremona, et al. Mol Biol Cell. 2011 Jan 1;22(1):66-77. PMC3016978, F6
Pathway figure: Model for a meiotic gene regulatory cascade initiated by inactivation of a pathway that promotes turnover of meiotic transcripts produced in vegetatively growing cells
